Cnot8: innate immunity interactions
Curated in InnateDB. Organism: Mus musculus.

- Cnot8 interacts with Btg2 (physical association). pull down, PMID 20211142